# 5alpha-Dihydrodeoxycorticosterone
KEGG compound C18040
Also called: 5alpha-Pregnan-21-ol-3,20-dione; Allopregnane-21-ol-3,20-dione

## Properties
* Formula: C21H32O3
* Exact mass: 332.2351
* Mol weight: 332.48

## Reactions
* 11-Deoxycorticosterone + NADPH + H+ <=> 5alpha-Dihydrodeoxycorticosterone + NADP+ (R08954, EC 1.3.1.22)
* 5alpha-Dihydrodeoxycorticosterone + NADPH + H+ <=> Allotetrahydrodeoxycorticosterone + NADP+ (R08955, EC 1.1.1.213)

## Pathways
* Steroid hormone biosynthesis (map00140)

## Classification
* Lipids > ST  Sterol lipids > ST02 Steroids > ST0203 C21 steroids (gluco/mineralocorticoids, progestogins) and derivatives

## Cross-references
* CAS: 298-36-2
* PubChem: 96024260
* LIPIDMAPS: LMST02030134
* NIKKAJI: J322.211J
